MetaCyc pathway class: Putrescine Degradation

ModelSEED biochemistry holds 16 reactions in this class.

Broader classes: Amine and Polyamine Degradation; Degradation/Utilization/Assimilation

Pathways whose reactions all fall in this class (5):
- putrescine degradation I (2 reactions)
- putrescine degradation II (7 reactions)
- putrescine degradation III (4 reactions)
- putrescine degradation IV (3 reactions)
- putrescine degradation V (2 reactions)